Curated chemical-gene interactions, Comparative Toxicogenomics Database
Organism: Equus caballus

The compound analog results in increased activity of protein:
- CASP3, CASP8, CASP9 (PMID 26772157)

The compound results in increased activity of protein:
- CASP3, CASP8, CASP9 (PMID 26772157)

Effects on cell and tissue processes:
- the compound results in increased apoptotic process, in Skin, Cell Line, Tumor (PMID 26772157)
- the compound analog results in increased phosphatidylserine exposure on apoptotic cell surface, in Skin, Cell Line, Tumor (PMID 26772157)

Compound: 2-amino-3-hydroxy-2-hydroxymethylpropyl 3-acetylbetulinoate (MeSH C000599178)
